Compound: Kainic acid
KEGG compound C12819
Also called: alpha- Kainic acid; Kainate

Properties
* Formula: C10H15NO4
* Exact mass: 213.1001
* Mol weight: 213.23

Classification
* Risk category of Japanese OTC drugs > Second-class OTC drugs > Inorganic and organic chemicals > Kainic acid

Cross-references
* CAS: 487-79-6
* PubChem: 583208
* PDB-CCD: KAI[PDBj]
* NIKKAJI: J9.244D
